Nans (MGI:MGI:2149820)
GO-CAM causal activity model. Organism: Mus musculus.

Annotated activities:
- Nans has N-acylneuraminate-9-phosphate synthase activity [direct assay: PMID 10873658]
Other statements:
- Nans (located in cytosol) [direct assay: PMID 10873658]